Pathway figure: Novel Alkaloids from Marine Actinobacteria: Discovery and Characterization
Paper: Novel Alkaloids from Marine Actinobacteria: Discovery and Characterization. Anne-Sofie De Rop, et al. Mar Drugs. 2022 Jan;20(1):6. PMC8777666, F14

Caption: In general, genome mining can be conducted in two different ways. (A) Starting from the genome sequencing data of a strain of interest, a conserved domain (CD) search leads to BGC hits. Subsequently, an extensive experimental metabolite search leads to the compound associated with the BGC hit, e.g., loonamycin A–C in the case of Yang et al. (2020) []. Having this information, the nexus can be determined between the metabolite and BGC by, for example, pathway prediction and linking biosynthetic enzymes to chemical transformations. (B) Starting from novel metabolites, genomic analysis can lead to the BGC of the corresponding metabolite. Finally, the nexus between the BGC and metabolite can be analyzed. This method was used by Paulus et al. (2017), leading to the identification of spiroindimicin E–F and its BGC [].
